Reaction: diphosphate (MNXM11) + 5Z,8Z,11Z-Eicosatrienoyl Coenzyme A (MNXM1371777) + AMP (MNXM728294) = 5Z,8Z,11Z-Eicosatrienoic Acid (MNXM1371635) + 3 H(+) (MNXM1) + ATP (MNXM3) + CoA (MNXM727276)
Mass and charge balanced.
Compounds:
- diphosphate (MNXM11; chebi:33019), HO7P2, charge -3, SMILES [H]OP(=O)([O-])OP(=O)([O-])[O-]
- 5Z,8Z,11Z-Eicosatrienoyl Coenzyme A (MNXM1371777; biggM:M00101), C41H68N7O17P3S, charge 0, SMILES CCCCCCCC/C=C\C/C=C\C/C=C\CCCC(=O)SCCNC(=O)CCNC(=O)[C@H](O)C(C)(C)COP(=O)(O)OP(=O)(O)OC[C@H]1O[C@@H](N2C=NC3=C2N=CN=C3N)C(O)C1OP(=O)(O)O
- AMP (MNXM728294; chebi:456215), C10H12N5O7P, charge -2, SMILES NC1=NC=NC2=C1N=CN2[C@@H]1O[C@H](COP(=O)([O-])[O-])[C@@H](O)[C@H]1O
- 5Z,8Z,11Z-Eicosatrienoic Acid (MNXM1371635; biggM:M02457), C20H34O2, charge 0, SMILES CCCCCCCC/C=C/C/C=C/C/C=C/CCCC(=O)O
- H(+) (MNXM1; mnx:PROTON), H, charge 1, SMILES [H+]
- ATP (MNXM3; chebi:30616), C10H12N5O13P3, charge -4, SMILES NC1=NC=NC2=C1N=CN2[C@@H]1O[C@H](COP(=O)([O-])OP(=O)([O-])OP(=O)([O-])[O-])[C@@H](O)[C@H]1O
- CoA (MNXM727276; chebi:57287), C21H32N7O16P3S, charge -4, SMILES CC(C)(COP(=O)([O-])OP(=O)([O-])OC[C@H]1O[C@@H](N2C=NC3=C2N=CN=C3N)[C@H](O)[C@@H]1OP(=O)([O-])[O-])[C@@H](O)C(=O)NCCC(=O)NCCS

The same reaction in each source database:
- BiGG: AMP C10H12N5O7P + H+ + Diphosphate + 5Z,8Z,11Z-Eicosatrienoyl Coenzyme A = ATP C10H12N5O13P3 + Coenzyme A + 5Z,8Z,11Z-Eicosatrienoic Acid
- BiGG: H+ + AMP C10H12N5O7P + Diphosphate + 5Z,8Z,11Z-Eicosatrienoyl Coenzyme A = Coenzyme A + ATP C10H12N5O13P3 + 5Z,8Z,11Z-Eicosatrienoic Acid

Names: Long-Chain-Fatty-Acid Coenzyme A Ligase

Source identifiers: BiGG HMR_0305, BiGG HMR_2971
MetaNetX MNXR158303
